NOTCH4 (Homo sapiens): relations recorded in Comparative Toxicogenomics Database
This database curates links between chemicals and genes. Its gene-to-gene pairs are inferred by rule, often only because both genes are linked to the same chemical, so the cited papers may not show a direct effect.

NOTCH4 has its expression controlled by TGFB1 [PMID 30165855].
NOTCH4 has its state changed by GCLC [PMID 18556457, 25118938]; SLC39A8 [PMID 18556457, 25118938]; SP1 [PMID 18556457, 25118938].
NOTCH4 is affected by 17beta-estradiol [PMID 30165855]; 4,4'-sulfonyldiphenol [PMID 31601247]; Arsenic [PMID 25304211]; Atropine [PMID 17390078]; BKM120 [PMID 36139627]; Licochalcone B [PMID 33647349]; Manganese [PMID 17175027]; acrylamide [PMID 32763439]; atrazine [PMID 22378314]; benzo[a]pyrene [PMID 27901495, 30157460]; bisphenol A [PMID 31601247]; butanal [PMID 26079696]; cadmium atom [PMID 36602393]; cadmium dichloride [PMID 25118938]; cisplatin; crocidolite asbestos [PMID 17331233]; doxorubicin [PMID 29803840]; folic acid [PMID 16898872]; formaldehyde [PMID 27905399]; manganese(II) chloride [PMID 17175027]; mono(2-ethylhexyl) phthalate [PMID 36988346, 38042133]; nickel atom [PMID 25583101]; paracetamol [PMID 21420995]; parathion [PMID 17390078]; sotorasib [PMID 36139627].
NOTCH4 is affected by tetracycline [PMID 28882639]; trametinib [PMID 36139627]; urethane [PMID 28818685].